MNXR197184: reaction in the MetaNetX namespace

Reaction: sorgoleone + H(+) + H2O = O2 + dihydrosorgoleone
Mass and charge balanced.

The same reaction in each source database:
- MetaCyc RXN-9621: dihydrosorgoleone + dioxygen => sorgoleone + H2O + H+
